PRY1, Pry1p (Saccharomyces cerevisiae S288c)

Lipid-related gene in the LIPID MAPS Proteome Database (LMP007442). Gene ID 853366. UniProt P47032.

Synonyms: -
Function: Secreted protein required for efficient export of lipids such as acetylated sterols. Acts in detoxification of hydrophobic compounds
Function: Secreted protein required for efficient export of lipids such as acetylated sterols. Acts in detoxification of hydrophobic compounds. {ECO:0000269 PubMed:23027975}.
Ptm: O-glycosylated
Ptm: O-glycosylated. {ECO:0000269 PubMed:23027975}.
Similarity: Belongs to the CRISP family
Similarity: Belongs to the CRISP family. {ECO:0000305}.
Similarity: Contains 1 SCP domain
Similarity: Contains 1 SCP domain. {ECO:0000305}.
Subcellular Location: Secreted {ECO:0000269 PubMed:11935221, ECO:0000269 PubMed:23027975}.
Domains: Allergen V5/Tpx-1-related, conserved site; CAP domain; Cysteine-rich secretory protein, allergen V5/Tpx-1-related